Automatic matches of the figure's words to Homo sapiens gene names (unchecked): TSC1, TSC2, RHEB, BCL2

Caption: Autophagy proceeds constitutively at a low basal rate in most cells, and can be induced to high levels in response to starvation, loss of growth factor signaling, and other stressors. The TOR signaling pathway plays a central role in many of these responses. The kinase activity of TOR is inhibited by Tsc1 and Tsc2, which form a complex with GAP activity against the small GTPase Rheb, a direct activator of TOR (). The Tsc1/Tsc2 complex in turn is regulated by several upstream protein kinases, including Akt in response to insulin signaling and AMPK in response to AMP/ATP levels. Downstream of TOR, the protein kinases Atg1 and S6K have important roles in autophagy, but the relevant substrates of these kinases have not been determined (; ). In addition, both Atg1 and S6K inhibit TOR signaling through negative feedback loops (; ). Signaling levels of reactive oxygen species (ROS) are generated in response to starvation and are required for activation of the autophagy-specific protease Atg4 (). Starvation also inhibits the association of Beclin 1/Atg6 with Bcl-2, leading to increased autophagic activity of Beclin 1 (). Abbreviations: AMP, adenosine monophosphate; ATP, adenosine triphosphate; AMPK, AMP-activated protein kinase; GAP, GTPase activating protein; S6K, p70 S6 kinase; Tsc, tuberous sclerosis complex.
Paper: The cell biology of autophagy in metazoans: a developing story. Alicia Meléndez, et al. Development. ;135(14):2347-2360. PMC2702844, F2
Pathway figure: Cell biology of autophagy in metazoans: a developing story
